Relations of Homo sapiens GLRX3P2 in Comparative Toxicogenomics Database, through Pathway Commons

GLRX3P2 is affected by sodium dodecyl sulfate [PMID 31734321].